# Rmet_5631 regulon

Organism: Ralstonia metallidurans CH34
Source: RegPrecise 3
Regulator type: Transcription factor
Size: 6 genes in 2 operons
Method: comparative genomics reconstruction; positions are relative to the first gene's start codon

Regulated operons:
- Rmet_5631-dld2. Sites: ATTTTGTATTCAAAAA at -226 (score 5.6); GTTTTGAATACAATAC at -37 (score 4.5). Genes: Rmet_5631: Transcriptional regulator associated with tricarboxylic transport, GntR family; dld2 (Rmet_5632): D-lactate dehydrogenase, alternative.
- sgaA-tctC-tctB-tctA. Sites: GTATTGTATTCAAAAC at -229 (score 4.5); TTTTTGAATACAAAAT at -40 (score 5.6). Genes: sgaA (Rmet_5630): Serine--glyoxylate aminotransferase (EC 2.6.1.45); tctC (Rmet_5629): Tricarboxylate transport protein TctC, periplasmic binding subunit; tctB (Rmet_5628): Tricarboxylate transport protein TctB, small permease component; tctA (Rmet_5627): Tricarboxylate transport membrane protein TctA, large permease component.

Biological process: Glycolate utilization; Lactate utilization
Regulator family: GntR/Others
Regulator locus tag: Rmet_5631
Regulog: Rmet_5631 - Ralstonia
